Esrra (MGI:MGI:1346831)
GO-CAM causal activity model. Organism: Mus musculus.

Annotated activities:
- Esrra has DNA-binding transcription factor activity [PMID 18234909]
- Esrra has RNA polymerase II cis-regulatory region sequence-specific DNA binding; input Spp1 [PMID 18234909]
- Esrra acts causally upstream of or within positive regulation of transcription by RNA polymerase II (input Spp1) [PMID 18234909]
Other statements:
- Esrra (located in nucleus) [PMID 18234909]